Organisms with evidence: Foeniculum vulgare
Source: PlantCyc 17.0

Steps:
1. geranyl pyrophosphate + H2O => (-)-endo-fenchol + pyrophosphate (EC 4.2.3.10)
   enzyme: (-)-endo-fenchol cyclase [Foeniculum vulgare], gene not recorded; evidence: PMID 2919880. Note: A protein with fenchol cyclase activity was purified from young leaves of Foeniculum vulgare. The enzyme was purified using a combination of (NH4)2SO4 precipitation, ion exchange chromatography and gel filtration. The enzyme catayzed the conversion of geranyl diphosphate to fenchol. The fenchol cyclase terminates the isomerization with an external nucleophile (H2O), however, rest of the mechanistic behavior is similar to other known cyclases.
   enzyme: fenchol synthase [Ocimum basilicum], encoded by FES; evidence: PMID 15516500. Note: A cDNA clone was isolated from Ocimum bascilicum. This was recombinantly expressed in E.coli and the protein was characterized. The cDNA encodes a protein sequence which is 95.1% identitical to β-myrcene synthase. The gene was named FES and it catalyzes the formation of fenchol, a-pinene, limonene, and one additional unidentified monoterpene.
2. (-)-endo-fenchol => β-fenchene
   no enzyme is linked to this step in the database
3. β-fenchene + dioxygen => β-fenchocamphorone + CO2 + H2O
   no enzyme is linked to this step in the database
4. (-)-endo-fenchol => α-fenchene
   no enzyme is linked to this step in the database
   follows step 1
5. α-fenchene + dioxygen => α-fenchocamphorone + CO2 + H2O
   enzyme: fenchene dehydrogenase [Foeniculum vulgare], gene not recorded; evidence: PMID 7436420. Note: An enzyme extract was prepared from young leaves of Foeniculum vulgare. The enzyme fraction catalyzed the conversion of α-fenchene to α-fenchocamphorone by dehydrogenation. The enzyme proceeded only in the presence of NADP+ and the cofactor Mn2+. This reaction was subsequent to the cyclization of geranyl diphosphate to fenchol.

Genes (1): FES

This is the pathway fenchol biosynthesis I

Identifier: PWY-6437
Pathway class: Monoterpenoid Biosynthesis
Expected taxonomic range: Viridiplantae
References: PMID 15516500, 18640185, 7436420, 4055764, 7436421, 3170591

Summary:
fenchol or 1,3,3-trimethyl-2-norbornanol is a terpene and an isomer of borneol. The naturally occurring enantiopure (1R)-endo-(+)-fenchol is used extensively in perfumery. The have isolated from fruits and leaves of Foeniculum vulgare fennel. It is used in fragrances of soaps, shampoos, and other toiletries and detergents [PMID 18640185]. Given the commercial importance of this compound, it has been under intensive research. Several studies have established the mechanism by which the geranyl diphosphate (GPP), the precursor is converted into fenchol. They are reviewed in the following papers: [PMID 7436420] and [PMID 4055764]. No free intermediate is formed during the cyclization of geranyl diphosphate [PMID 7436421]. The stereochemistry of the enzymatic conversion of geranyl diphosphate to fenchol has been elucidated [PMID 3170591]. In this pathway, the mechanistic behavior of fenchol cyclase was shown to be similar to other known monoterpene cyclases. The difference is seen only in the termination of cyclization where an external nucleophile (H2O) is used in fenchol biosynthesis I [PMID 15516500]. This pathway also shows the chemical steps that are hypothesized for the formation of fenchol derivatives: α-fenchene, β-fenchene, α-fenchocamphorone and β-fenchocamphorone.
